MNXR113236: UDP-2,4-bis(acetamido)-2,4,6-trideoxy-beta-L-altropyranose hydrolase

Reaction: UDP (MNXM1102128) + H(+) (MNXM1) + 2,4-diacetamido-2,4,6-trideoxy-beta-L-altrose (MNXM2913) = UDP-2,4-diacetamido-2,4,6-trideoxy-beta-L-altrose (MNXM4860) + H2O (WATER)
Mass and charge balanced.
Compounds:
- UDP (MNXM1102128; chebi:58223), C9H11N2O12P2, charge -3, SMILES O=C1C=CN([C@@H]2O[C@H](COP(=O)([O-])OP(=O)([O-])[O-])[C@@H](O)[C@H]2O)C(=O)N1
- H(+) (MNXM1; mnx:PROTON), H, charge 1, SMILES [H+]
- 2,4-diacetamido-2,4,6-trideoxy-beta-L-altrose (MNXM2913; chebi:63283), C10H18N2O5, charge 0, SMILES CC(=O)N[C@@H]1[C@H](O)[C@@H](NC(C)=O)[C@@H](O)O[C@H]1C
- UDP-2,4-diacetamido-2,4,6-trideoxy-beta-L-altrose (MNXM4860; chebi:63417), C19H28N4O16P2, charge -2, SMILES CC(=O)N[C@@H]1[C@H](O)[C@@H](NC(C)=O)[C@@H](OP(=O)([O-])OP(=O)([O-])OC[C@H]2O[C@@H](N3C=CC(=O)NC3=O)[C@H](O)[C@@H]2O)O[C@H]1C
- H2O (WATER; mnx:WATER), H2O, charge 0, SMILES [H]O[H]
EC numbers: 3.6.1.57 (UDP-2,4-diacetamido-2,4,6-trideoxy-beta-L-altropyranose hydrolase)

The same reaction in each source database:
- KEGG R09834 (UDP-2,4-bis(acetamido)-2,4,6-trideoxy-beta-L-altropyranose hydrolase): UDP-2,4-bis(acetamido)-2,4,6-trideoxy-beta-L-altropyranose + H2O <=> 2,4-Bis(acetamido)-2,4,6-trideoxy-beta-L-altropyranose + UDP
- MetaCyc RXN-10001: UDP-2,4-diacetamido-2,4,6-trideoxy-beta-L-altropyranose + H2O => H+ + 2,4-diacetamido-2,4,6-trideoxy-beta-L-altropyranose + UDP
- Rhea 31803: UDP-2,4-diacetamido-2,4,6-trideoxy-beta-L-altrose + H2O = 2,4-diacetamido-2,4,6-trideoxy-beta-L-altrose + UDP + H(+)
- ModelSEED rxn16675 (UDP-2,4-bis(acetamido)-2,4,6-trideoxy-beta-L-altropyranose hydrolase; R09834): H2O + UDP-2,4-bis(acetamido)-2,4,6-trideoxy-beta-L-altropyranose = UDP + 2,4-Bis(acetamido)-2,4,6-trideoxy-beta-L-altropyranose
- ModelSEED rxn20798 (Cj1312; PseG; RXN-10001.c; UDP-2,4-bis(acetamido)-2,4,6-trideoxy-beta-L-altropyranose hydrolase; UDP-2,4-diacetamido-2,4,6-trideoxy-beta-L-altropyranose hydrolase; UDP-6-deoxy-AltdiNAc hydrolase): H2O + UDP-2,4-bis(acetylamino)-2,4,6-trideoxy-beta-L-altropyranose = UDP + 2,4-bis(acetylamino)-2,4,6-trideoxy-beta-L-altropyranose
